RHEA:48524: a ganglioside GP1c + H2O = a ganglioside GQ1c + N-acetylneuraminate

Left side:
- a ganglioside GP1c [α-Neu5Ac-(2→8)-α-Neu5Ac-(2→3)-β-Gal-(1→3)-β-GalNAc-(1→4)-[α-Neu5Ac-(2→8)-α-Neu5Ac-(2→8)-α-Neu5Ac-(2→3)]-β-Gal-(1→4)-β-Glc-Cer(5−)]: CHEBI:90512; formula C85H130N7O63R2, charge -5; SMILES *C(=O)N[C@@H](CO[C@@H]1O[C@H](CO)[C@@H](O[C@@H]2O[C@H](CO)[C@H](O[C@@H]3O[C@H](CO)[C@H](O)[C@H](O[C@@H]4O[C@H](CO)[C@H](O)[C@H](O[C@]5(C(=O)[O-])C[C@H](O)[C@@H](NC(C)=O)[C@H]([C@H](O)[C@@H](CO)O[C@]6(C(=O)[O-])C[C@H](O)[C@@H](NC(C)=O)[C@H]([C@H](O)[C@H](O)CO)O6)O5)[C@H]4O)[C@H]3NC(C)=O)[C@H](O[C@]3(C(=O)[O-])C[C@H](O)[C@@H](NC(C)=O)[C@H]([C@H](O)[C@@H](CO)O[C@]4(C(=O)[O-])C[C@H](O)[C@@H](NC(C)=O)[C@H]([C@H](O)[C@@H](CO)O[C@]5(C(=O)[O-])C[C@H](O)[C@@H](NC(C)=O)[C@H]([C@H](O)[C@H](O)CO)O5)O4)O3)[C@H]2O)[C@H](O)[C@H]1O)[C@@H](*)O
- H2O [water]: CHEBI:15377; formula H2O, charge 0; SMILES O
Right side:
- a ganglioside GQ1c [α-Neu5Ac-(2→3)-β-Gal-(1→3)-β-GalNAc-(1→4)-[α-Neu5Ac-(2→8)-α-Neu5Ac-(2→8)-α-Neu5Ac-(2→3)]-β-Gal-(1→4)-β-Glc-Cer(4−)]: CHEBI:90513; formula C74H114N6O55R2, charge -4; SMILES *C(=O)N[C@@H](CO[C@@H]1O[C@H](CO)[C@@H](O[C@@H]2O[C@H](CO)[C@H](O[C@@H]3O[C@H](CO)[C@H](O)[C@H](O[C@@H]4O[C@H](CO)[C@H](O)[C@H](O[C@]5(C(=O)[O-])C[C@H](O)[C@@H](NC(C)=O)[C@H]([C@H](O)[C@H](O)CO)O5)[C@H]4O)[C@H]3NC(C)=O)[C@H](O[C@]3(C(=O)[O-])C[C@H](O)[C@@H](NC(C)=O)[C@H]([C@H](O)[C@@H](CO)O[C@]4(C(=O)[O-])C[C@H](O)[C@@H](NC(C)=O)[C@H]([C@H](O)[C@@H](CO)O[C@]5(C(=O)[O-])C[C@H](O)[C@@H](NC(C)=O)[C@H]([C@H](O)[C@H](O)CO)O5)O4)O3)[C@H]2O)[C@H](O)[C@H]1O)[C@@H](*)O
- N-acetylneuraminate: CHEBI:35418; formula C11H18NO9, charge -1; SMILES CC(=O)N[C@H]1[C@H]([C@H](O)[C@H](O)CO)OC(O)(C(=O)[O-])C[C@@H]1O
Reaction SMILES (left to right): *C(=O)N[C@@H](CO[C@@H]1O[C@H](CO)[C@@H](O[C@@H]2O[C@H](CO)[C@H](O[C@@H]3O[C@H](CO)[C@H](O)[C@H](O[C@@H]4O[C@H](CO)[C@H](O)[C@H](O[C@]5(C(=O)[O-])C[C@H](O)[C@@H](NC(C)=O)[C@]([H])([C@H](O)[C@@H](CO)O[C@]6(C(=O)[O-])C[C@H](O)[C@@H](NC(C)=O)[C@]([H])([C@H](O)[C@H](O)CO)O6)O5)[C@H]4O)[C@H]3NC(C)=O)[C@H](O[C@]3(C(=O)[O-])C[C@H](O)[C@@H](NC(C)=O)[C@]([H])([C@H](O)[C@@H](CO)O[C@]4(C(=O)[O-])C[C@H](O)[C@@H](NC(C)=O)[C@]([H])([C@H](O)[C@@H](CO)O[C@]5(C(=O)[O-])C[C@H](O)[C@@H](NC(C)=O)[C@]([H])([C@H](O)[C@H](O)CO)O5)O4)O3)[C@H]2O)[C@H](O)[C@H]1O)[C@@H](*)O.[H]O[H]>>*C(=O)N[C@@H](CO[C@@H]1O[C@H](CO)[C@@H](O[C@@H]2O[C@H](CO)[C@H](O[C@@H]3O[C@H](CO)[C@H](O)[C@H](O[C@@H]4O[C@H](CO)[C@H](O)[C@H](O[C@]5(C(=O)[O-])C[C@H](O)[C@@H](NC(C)=O)[C@]([H])([C@H](O)[C@H](O)CO)O5)[C@H]4O)[C@H]3NC(C)=O)[C@H](O[C@]3(C(=O)[O-])C[C@H](O)[C@@H](NC(C)=O)[C@]([H])([C@H](O)[C@@H](CO)O[C@]4(C(=O)[O-])C[C@H](O)[C@@H](NC(C)=O)[C@]([H])([C@H](O)[C@@H](CO)O[C@]5(C(=O)[O-])C[C@H](O)[C@@H](NC(C)=O)[C@]([H])([C@H](O)[C@H](O)CO)O5)O4)O3)[C@H]2O)[C@H](O)[C@H]1O)[C@@H](*)O.[H][C@@]1([C@H](O)[C@H](O)CO)OC(O)(C(=O)[O-])C[C@H](O)[C@H]1NC(C)=O
Status: approved, chemically balanced.
General form of 1 reaction(s):
- a ganglioside GP1c (d18:1(4E)) + H2O = a ganglioside GQ1c (d18:1(4E)) + N-acetylneuraminate (RHEA:48528)

Literature: PMID:11432974
